Proposed model of D1R signaling via the cGMP/PKG pathway in breast cancer cells
Expression and Therapeutic Targeting of Dopamine Receptor-1 (D1R) in Breast Cancer. Dana C. Borcherding, et al. Oncogene. ;35(24):3103-3113. PMC5541367, F7

Proposed model of D1R signaling via the cGMP/PKG pathway in breast cancer cells. Fen binds to D1R, activates sGC, increases cGMP levels, and activates PKG, leading to apoptosis. This pathway can also be activated by YC-1 or Riociguat through sGC, and by Cialis, Viagra or Levitra through PDE5 blockade; KT selectively inhibits PKG. Underlined compounds are all FDA-approved for various diseases.

Candidate Homo sapiens genes, from OCR of the figure and alias matching: DRD1, ASF1B, RBMS1, SGCB, GUCY1A2, GUCY1A1, GUCY1B1, GUCY1B2, PDE5A, MTG1, PRKG1
